Reaction: tRNA(Gln) + L-glutamine + ATP = diphosphate + AMP + L-Glutaminyl-tRNA(Gln)
Not balanced or not checked.

The same reaction in each source database:
- Rhea: tRNA(Gln) + L-glutamine + ATP = L-glutaminyl-tRNA(Gln) + AMP + diphosphate

Names: glutamine--tRNA ligase
EC numbers: 6.1.1.18 (glutamine--tRNA ligase)
Source identifiers: Rhea 20121
MetaNetX MNXR166071
